Variant: GBA2 mutation
KEGG variant 57704v1, Homo sapiens
Type: Loss of function
Gene: GBA2  non-lysosomal glucosylceramidase isoform 1

Variations
- mutations; OmimVar: 609471

Networks
- Cornified envelope formation (nt06545)

Diseases
- Hereditary spastic paraplegia (H00266)

References
- Martin E et al. Loss of function of glucocerebrosidase GBA2 is responsible for motor neuron defects in hereditary spastic paraplegia. Am J Hum Genet 92:238-44 (2013) doi:10.1016/j.ajhg.2012.11.021
